Organism: Listeria monocytogenes serotype 4b (strain F2365)

Member: Acyl carrier protein, gene acpP (LMOf2365_1834), UniProt Q71YL0
  Location: Cytoplasm
  Function: Carrier of the growing fatty acid chain in fatty acid biosynthesis.
  Evidence for the pathway: by sequence model
Member: Beta-ketoacyl-[acyl-carrier-protein] synthase III, gene fabH (LMOf2365_2235), UniProt Q71XG3, EC 2.3.1.180
  malonyl-[ACP] + acetyl-CoA + H(+) = 3-oxobutanoyl-[ACP] + CO2 + CoA [RHEA:12080]
  Location: Cytoplasm
  Evidence for the pathway: by sequence model

Pathway: fatty acid biosynthesis (lipid metabolism) in Listeria monocytogenes serotype 4b (strain F2365).
